cetrorelix
Macaca fascicularis, Comparative Toxicogenomics Database, MeSH C062876

Effects on cell and tissue processes:
- cetrorelix results in decreased spermatogenesis (PMID 7964300)
